Pathway figure: ATP Citrate Lyase Mediates Resistance of Colorectal Cancer Cells to SN38
Paper: ATP Citrate Lyase Mediates Resistance of Colorectal Cancer Cells to SN38. Yunfei Zhou, et al. Mol Cancer Ther. ;12(12):2782-2791. PMC4302275, Figure 5
Text mining of the figure suggests these Homo sapiens genes: AKT2, AKT3, AKT1, ACLY

Caption: SN38 activates AKT and ACLy in chemo-naïve cells. A negative feedback loop between ACLy and AKT is established in cells with acquired SN38 resistance. Question marks indicate mechanisms to be determined.
